Organism: Homo sapiens

Regulation collected from pathway and interaction resources:
- CREBBP (Histone lysine acetyltransferase CREBBP) acts on [this gene product] [BioGRID, Cui2007, HINT, HPRD, InnateDB, Lit-BM-17, SPIKE, Wang, dbPTM; PMID 21632823, 8616895, 11076796, 26267537, 30397651, 9192892, 9346901, 11823864, 9267036, 9445475, 16227615, 11971985, 15383283, 17043108, 21914189, 16713569]
- CHUK (Inhibitor of nuclear factor kappa-B kinase subunit alpha) activates [this gene product] [BioGRID, HINT, HPRD, HPRD-phos, InnateDB, PhosphoPoint, PhosphoSite, SIGNOR, SPIKE, iPTMnet, phosphoELM; PMID 15808510, 11971985, 15383283, 15302935, 16135815, 16964243, 18669648, 19413330, 19651622, 20068231, 22505454, 17145710]
- IKBKB (Inhibitor of nuclear factor kappa-B kinase subunit beta) activates [this gene product] [HPRD, HPRD-phos, InnateDB, PhosphoPoint, PhosphoSite, SIGNOR, SPIKE, iPTMnet, phosphoELM; PMID 15302935, 15383283, 16135815, 16964243, 18669648, 19413330, 19651622, 20068231, 11971985, 15808510, 17145710]
- EP300 (Histone acetyltransferase p300) acts on [this gene product] [BioGRID, Cui2007, HINT, HPRD, Lit-BM-17, NetPath, Wang, iPTMnet; PMID 10866661, 15145939, 10490106, 11823864, 16227615, 25728767, 9267036, 10655477, 16923966, 23065768]
- MAPK14 (Mitogen-activated protein kinase 14) activates [this gene product] [HINT, HPRD, HPRD-phos, NCI-PID, PhosphoPoint, PhosphoSite, SIGNOR, SPIKE, Wang, iPTMnet, phosphoELM; PMID 15383283, 16456540, 16135815, 16964243, 18669648, 19413330, 20068231, 15302935, 22147914]
- SPOP (Speckle-type POZ protein) inhibits [this gene product] [HINT, IntAct, Lit-BM-17, SIGNOR; PMID 21577200, 28805822, 29996942, 35512704, 23559371, 24239470, 25278611]
- GSK3A (Glycogen synthase kinase-3 alpha) inhibits [this gene product] [PhosphoSite, REACH, SIGNOR; PMID 15383283, 16760465, 17574025, 18922467, 26833126]
- MAPK6 (Mitogen-activated protein kinase 6) activates [this gene product] [HPRD, PhosphoSite, REACH, RLIMS-P, Reactome, SIGNOR, Sparser, iPTMnet, phosphoELM; PMID 22505454, 22800433, 31930160, 32516969]
- PFKFB4 (6-phosphofructo-2-kinase/fructose-2,6-bisphosphatase 4) activates [this gene product] [REACH, RLIMS-P, SIGNOR, Sparser, iPTMnet; PMID 29615789, 29930302, 32582032, 35056904]
- GSK3B (Glycogen synthase kinase-3 beta) acts on [this gene product] [NetworKIN, PhosphoPoint, REACH, Sparser; PMID 17570479, 17574025, 25024406]
- MAPK1 (Mitogen-activated protein kinase 1) acts on [this gene product] [HINT, HPRD, PhosphoPoint; PMID 15383283, 16456540, 10866661]
- PSME3 (Proteasome activator complex subunit 3) inhibits [this gene product] [HPRD, IntAct, SPIKE; PMID 16439211, 18805416, 17145710]
- ABL1 (Tyrosine-protein kinase ABL1) activates [this gene product] [PhosphoSite, REACH, SIGNOR, SPIKE, iPTMnet; PMID 18765637, 20841568]
- CDK1 (Cyclin-dependent kinase 1) inhibits [this gene product] [ELM, HPRD, NetworKIN, PhosphoSite, REACH, SIGNOR, Sparser, iPTMnet, phosphoELM; PMID 22163316, 17570479]
- NLK (Serine/threonine-protein kinase NLK) acts on [this gene product] [PhosphoSite; PMID 15808510, 22505454]
- PRKACA (cAMP-dependent protein kinase catalytic subunit alpha) activates [this gene product] [HPRD, PhosphoSite, SIGNOR, iPTMnet, phosphoELM; PMID 15383283, 22505454]
- ATR (Serine/threonine-protein kinase ATR) acts on [this gene product] [SPIKE; PMID 17478428]
- CCNB1+CDK1 complex inhibits [this gene product] [SIGNOR; PMID 22163316]
- CSNK1D (Casein kinase I isoform delta) activates [this gene product] [ELM, PhosphoSite, SIGNOR, iPTMnet; PMID 19339517]
- CSNK1E (Casein kinase I isoform epsilon) acts on [this gene product] [PhosphoSite, REACH, iPTMnet; PMID 21577200]
- CUL1+FBXW7+SKP1 complex inhibits [this gene product] [SIGNOR; PMID 17574025]
- CUL7+RBX1+SKP1 complex inhibits [this gene product] [SIGNOR; PMID 25278611]
- DYRK3 (Dual specificity tyrosine-phosphorylation-regulated kinase 3) inhibits [this gene product] [PhosphoSite, SIGNOR, Sparser; PMID 31066068]
- FBXW7 (F-box/WD repeat-containing protein 7) inhibits [this gene product] [SPIKE; PMID 18541364]
- MAPK8 (Mitogen-activated protein kinase 8) acts on [this gene product] [HPRD, NetworKIN, PhosphoSite, iPTMnet, phosphoELM; PMID 17570479]
- MIR17HG (Putative microRNA 17 host gene protein) inhibits [this gene product] [SPIKE; PMID 16940181]
- MYC (Myc proto-oncogene protein) inhibits [this gene product] [SPIKE; PMID 17093053]
- PRKCZ (Protein kinase C zeta type) acts on [this gene product] [PhosphoSite, iPTMnet; PMID 18313384]
- UHMK1 (Serine/threonine-protein kinase Kist) acts on [this gene product] [PhosphoSite; PMID 31975428]
- Signalling regulators without a cited paper, each activates [this gene product]: AKT1 [Wang]
- Signalling regulators without a cited paper, each acts on [this gene product]: ERBB2 [PhosphoPoint]
- E2F1 (Transcription factor E2F1) induces transcription of [this gene product] [ExTRI, NTNU.Curated, PAZAR, TFactS, DoRothEA confidence A; PMID 16916939, 23660594]
- ESR1 (Estrogen receptor) induces transcription of [this gene product] [ExTRI, PAZAR, ReMap, RegNetwork, TRED, DoRothEA confidence A; PMID 15289619, 19423651]
- FOXP3 (Forkhead box protein P3) regulates transcription of [this gene product] [HTRIdb; PMID 20554955]
- GATA3 (Trans-acting T-cell-specific transcription factor GATA-3) induces transcription of [this gene product] [IntAct, PAZAR, DoRothEA confidence A; PMID 26028330]
- MTA3 (Metastasis-associated protein MTA3) induces transcription of [this gene product] [IntAct; PMID 26028330]
- hsa-miR-17-5p targets the mRNA of [this gene product] [miR2Disease, miRTarBase; PMID 16940181, 23436804]
- hsa-miR-29b targets the mRNA of [this gene product] [miRTarBase; PMID 19706389]
- hsa-miR-33a-5p targets the mRNA of [this gene product] [miRTarBase; PMID 23547260]
- Small molecules without a cited paper, each acts on [this gene product]: 126941, 2733526, 36462, 6253 [CancerDrugsDB]
- Phosphorylation at Thr24 by NLK [PhosphoSite]; MAPK8 [HPRD, PhosphoSite, phosphoELM]
- Phosphorylation at Ser102 by CSNK1E [PhosphoSite, REACH; PMID 21577200]
- Phosphorylation at Ser505 by MAPK14 [HPRD, KEA, PhosphoSite, SIGNOR, phosphoELM; PMID 15383283, 16135815, 16456540]; GSK3A [PhosphoSite, REACH; PMID 17574025]; NLK [PhosphoSite]; MAPK8 [HPRD, PhosphoSite, phosphoELM]
- Phosphorylation at Ser509 by GSK3A [PhosphoSite, SIGNOR; PMID 17574025]
- Phosphorylation at Ser543 by MAPK14 [HPRD, KEA, PhosphoSite, SIGNOR, phosphoELM; PMID 15383283, 16135815, 16456540]; NLK [PhosphoSite]; MAPK8 [HPRD, PhosphoSite, phosphoELM]
- Phosphorylation at Ser601 by CSNK1D [PhosphoSite, SIGNOR; PMID 19339517]
- Acetylation at Lys616 by CREBBP [dbPTM]
- Acetylation at Lys619 by CREBBP [dbPTM]
- Acetylation at Lys620 by CREBBP [dbPTM]
- Phosphorylation at Ser728 by CDK1 [HPRD, PhosphoSite, REACH, SIGNOR, Sparser, phosphoELM; PMID 22163316]; CCNB1 [HPRD, PhosphoSite, REACH, SIGNOR, Sparser, phosphoELM; PMID 22163316]
- Phosphorylation at Ser857 by CHUK [HPRD, KEA, PhosphoSite, SIGNOR, phosphoELM; PMID 15302935, 15383283, 16135815, 16964243, 18669648, 19413330, 19651622, 20068231, 15808510, 22505454]; IKBKB [HPRD, KEA, PhosphoSite, phosphoELM; PMID 15302935, 15383283, 16135815, 16964243, 18669648, 19413330, 19651622, 20068231, 15808510]; PFKFB4 [REACH, RLIMS-P, SIGNOR, Sparser; PMID 29615789, 29930302, 32582032, 35056904]; MAPK6 [HPRD, PhosphoSite, REACH, RLIMS-P, Reactome, SIGNOR, Sparser, phosphoELM; PMID 22505454, 22800433, 31930160, 32516969]; PRKACA [HPRD, PhosphoSite, SIGNOR, phosphoELM; PMID 15383283, 22505454]; NLK [PhosphoSite]
- Phosphorylation at Ser860 by MAPK14 [HPRD, KEA, NCI-PID, PhosphoSite, SIGNOR, phosphoELM; PMID 15383283, 16135815, 16456540, 20068231]; NLK [PhosphoSite]; MAPK8 [HPRD, PhosphoSite, phosphoELM]
- Phosphorylation at Ser867 by MAPK14 [HPRD, KEA, PhosphoSite, SIGNOR, phosphoELM; PMID 15383283, 16135815, 16456540, 16964243, 18669648, 19413330, 20068231, 15302935]; CDK1 [HPRD, KEA, PhosphoSite, REACH, phosphoELM; PMID 17570479, 22163316]; MAPK8 [HPRD, KEA, PhosphoSite, phosphoELM; PMID 17570479]; NLK [PhosphoSite]
- Phosphorylation at Ser1033 by PRKCZ [PhosphoSite]
- Phosphorylation at Ser1042 by PRKCZ [PhosphoSite]
- Phosphorylation at Ser1048 by PRKCZ [PhosphoSite]
- Phosphorylation at Thr1059 by PRKCZ [PhosphoSite]
- Phosphorylation at Ser1062 by UHMK1 [PhosphoSite]; PRKCZ [PhosphoSite]
- Phosphorylation at Thr1064 by PRKCZ [PhosphoSite]
- Phosphorylation at Thr1067 by UHMK1 [PhosphoSite]; PRKCZ [PhosphoSite]
- Phosphorylation at Thr1114 by PRKCZ [PhosphoSite]
- Phosphorylation at Ser1330 by DYRK3 [PhosphoSite, SIGNOR, Sparser; PMID 31066068]
- Phosphorylation at Tyr1357 by ABL1 [PhosphoSite, REACH, SIGNOR; PMID 18765637]
- Binding partners, no direction known: CARM1 [Cui2007, HINT, IntAct, SPIKE, Wang; PMID 16923966, 16938873, 17043108, 18511550, 26267537, 15383283]; E2F1 [BioGRID, HINT, HPRD; PMID 16648476, 15169882, 16938873]; ESR1 [BioGRID, HINT, HPRD, IntAct, LMPID, Lit-BM-17, SPIKE; PMID 15145444, 17646391, 18484708, 20181721, 10490106, 11050174, 11353774, 11389589, 12554772, 12630920, 12714702, 14766010, 18645020, 19491275, 25728767, 9192892, 9346901, 9765300, 20086010, 15383283, 16331275, 16923966, 17158759, 20392877, 21182203, 26153859, 26166704, 26487511, 16713569]; ESR2 [HINT, HPRD, Lit-BM-17; PMID 10681591, 11389589, 11500849, 12554772, 9765300, 17158759, 21182203]; ESRRA [BioGRID, HINT, HPRD, Lit-BM-17; PMID 10598588, 19462000, 15604093]; IKBKG [HPRD, InnateDB, SPIKE; PMID 11971985, 17145710]; KAT2B [HINT, HPRD, Wang; PMID 9346901, 9445475, 9267036]; MMS19 [HPRD, Lit-BM-17; PMID 11279242]; NCOA1 [Lit-BM-17, SPIKE; PMID 17476305, 18267973]; [this gene product] [HPRD, NetPath; PMID 10598588, 9812974, 15145939]; NKX2-1 [HINT, Lit-BM-17; PMID 11076796, 15449938]; NR4A1 [HPRD, SPIKE; PMID 12082103, 16713569]; PGR [BioGRID, HINT, HPRD; PMID 19357364, 10757795, 15937332]; PIN1 [HPRD, InnateDB, Lit-BM-17; PMID 16227615]; PPARG [HINT, HPRD, Lit-BM-17, SPIKE; PMID 10944516, 11027271, 11500849, 15888456, 15604093, 9238002]; PRMT1 [HPRD, SPIKE; PMID 11050077, 16713569]; PSMB9 [HPRD, Lit-BM-17, SPIKE; PMID 16957778]; RARA [HINT, HPRD, Lit-BM-17, SPIKE, Wang; PMID 12665583, 16456540, 17475621, 20413580, 25303530, 9192892, 9346901, 15604093, 19144644, 16713569]; RARB [HPRD, Wang; PMID 12665583]; RARG [HPRD, Wang; PMID 12665583, 15604093, 16456540]; RELA [HPRD, SPIKE; PMID 16456540]; RXRA [BioGRID, Cui2007, HINT, HPRD, SPIKE, Wang; PMID 9267036, 11027271, 11851396, 9346901, 16713569]; TBP [HPRD, SPIKE; PMID 9267036, 16713569]; THRB [BioGRID, HINT, HPRD, Lit-BM-17; PMID 20956942, 9346901, 15604093]; VDR [HINT, Lit-BM-17; PMID 10224118, 10681591, 12893883, 15888456, 20733005]

Intercellular roles and location: intracellular, receptor
SIGNOR pathways: Prostate Cancer
NetPath pathways: Androgen receptor (AR); Epidermal growth factor receptor (EGFR); Interleukin-4 (IL-4); Thymic stromal lymphopoietin (TSLP)

Target: NCOA3
Identifier: Q9Y6Q9
Protein name: Nuclear receptor coactivator 3